Predicted human protein complexes, hu.MAP 2.0, confidence level 5 of 5 (1 is the highest)

Complex 04226: ADCK5, JUNB, ATF3, FOSB
Complex 04227: REXO2, ECE1, GAA, ME2
Complex 04228: ANKRD12, TRARG1, SGPL1, CISD1, DPM1
Complex 04229: CCDC43, SCML1, HABP4, RBM42, LSM2
Complex 04234: ASPSCR1, UBXN2A, VCPKMT, UBXN6, VCF1
Complex 04237: ZNF581, ZNF524, THG1L, ADNP, VRK3, SP4
Complex 04239: EIF4ENIF1, GIGYF1, EIF4E2, HELZ
Complex 04240: SLC35F2, RETREG3, TMEM208, MT-CO1, PLSCR1, DAZAP2, SLC4A7, CERS6, SPRY2, CLCC1, RMND1, GDE1, CD63
Complex 04244: STXBP6, URM1
Complex 04245: NDUFAF7, AKR1E2, SUOX, ADSL
Complex 04247: BCCIP, TENT2, SBNO1
Complex 04252: ZNF662, H1-3, MOK
Complex 04255: TFB2M, RARS2, BDH1, GFM2
Complex 04259: HEATR1, CNRIP1, IPO13, NOL11, WDR43, UTP15, WDR75, NOL7, MON2, LTN1, UTP4
Complex 04261: LRRC20, ACTBL2, PDCL2, PDCL3
Complex 04262: JCHAIN, PIGR, IGHA1
Complex 04266: MRPL50, MTERF3, TBC1D8, PTCD1, YARS2, TRUB2, RCC1L, NGRN
Complex 04267: CCDC43, SCML1, HABP4
Complex 04269: MADCAM1, TMEM97, STXBP3, TCAF2
Complex 04271: LAMB1, TACO1, UGGT1, UGGT2, RBM42
Complex 04273: TRAF6, EDA2R, IRAK2
Complex 04276: GSTT2B, RAD23A, RRM2B, RRM2, NMD3, AIP
Complex 04279: ARHGEF16, ATP1A2, HYCC1, P2RY8
Complex 04284: FAM120C, SEC16A, AKAP8L, AKAP8
Complex 04285: OXA1L, GBF1
Complex 04288: ANGPTL4, WDR47
Complex 04289: FAM168B, PLEKHB1, RBPMS2, RBFOX2, RBMS2, RBPMS
Complex 04291: TMEM222, SLC52A2, SLC49A4, SLC6A9, TMEM62, TUSC3, UPK1A, FZD2, FZD7, FZD1, FZD3, FZD8
Complex 04293: UBAP2L, LARP4, CELF2, HEXA
Complex 04294: NUP37, ELOC, ASB9, ELOB, RNF7
Complex 04295: SEPTIN12, SEPTIN10, SEPTIN11, CDC42EP4, SEPTIN14, SEPTIN9, SEPTIN6, SEPTIN5, SEPTIN1, SEPTIN3, SEPTIN8, SEPTIN4, SEPTIN2, SEPTIN7, PCMTD2, CSE1L, TAF1L, MOCOS, ANLN, HCK
Complex 04297: INPP5A, RCCD1, NR2C2, KCTD9, KDM8, CD70, NRP1
Complex 04298: FAM118B, DECR1
Complex 04299: ARHGAP5, ATP2A3, ZWILCH, IQCF1
Complex 04301: PTP4A3, PTP4A2, CNNM2, CNNM1, CNNM4
Complex 04304: TNFRSF10B, TNFRSF10A, FAM118B, RNF149, CASP8, DDR1, FADD, IL37, UGCG, LSS, FAS
Complex 04305: ARFGEF1, RHBDL1, MAGI3, MAGI2, TCL1B, HPS5
Complex 04311: GOLGA1, POLB, PNKP, TDP1, APTX, BAD
Complex 04316: REEP6, IL2RG, PLP1
Complex 04317: PPP1R1A, SLC7A5, ANXA8, NCSTN, RAD51, ACTA1, DMC1, TNN